MNXR194323: reaction in the MetaNetX namespace

Reaction: acetyl-CoA (MNXM1104266) + S-(2-aminoethyl)-homocysteine (MNXM1119319) = S-(2-acetamidoethyl)-homocysteine (MNXM1119320) + H(+) (MNXM1) + CoA (MNXM727276)
Mass and charge balanced.
Compounds:
- acetyl-CoA (MNXM1104266; chebi:57288), C23H34N7O17P3S, charge -4, SMILES CC(=O)SCCNC(=O)CCNC(=O)[C@H](O)C(C)(C)COP(=O)([O-])OP(=O)([O-])OC[C@H]1O[C@@H](N2C=NC3=C2N=CN=C3N)[C@H](O)[C@@H]1OP(=O)([O-])[O-]
- S-(2-aminoethyl)-homocysteine (MNXM1119319; chebi:156135), C6H15N2O2S, charge 1, SMILES [NH3+]CCSCCC([NH3+])C(=O)[O-]
- S-(2-acetamidoethyl)-homocysteine (MNXM1119320; chebi:156136), C8H16N2O3S, charge 0, SMILES CC(=O)NCCSCCC([NH3+])C(=O)[O-]
- H(+) (MNXM1; mnx:PROTON), H, charge 1, SMILES [H+]
- CoA (MNXM727276; chebi:57287), C21H32N7O16P3S, charge -4, SMILES CC(C)(COP(=O)([O-])OP(=O)([O-])OC[C@H]1O[C@@H](N2C=NC3=C2N=CN=C3N)[C@H](O)[C@@H]1OP(=O)([O-])[O-])[C@@H](O)C(=O)NCCC(=O)NCCS

The same reaction in each source database:
- Rhea 64812: S-(2-aminoethyl)-homocysteine + acetyl-CoA = S-(2-acetamidoethyl)-homocysteine + CoA + H(+)
